iIS312: *Caprolactam Degradation
Organism: Trypanosoma cruzi Dm28c
1 reaction and 1 gene.

reaction | equation | compartment | EC | gene rule | PMID
HACOADm: 3-hydroxyacyl-CoA dehydrogenase | 3-Hydroxy-2-methylpropanoate + NAD+ <-> H+ + S Methylmalonate semialdehyde + NADH | mitochondria | - | TCDM_04758 | -